Dis3l: innate immunity interactions
Curated in InnateDB. Organism: Mus musculus.

- Zfp322a interacts with Dis3l (physical association; Dis3l dna). chromatin immunoprecipitation array, embryonic stem cell line, PMID 24550733